Curated chemical-gene interactions, Comparative Toxicogenomics Database (part 4 of 6)
Organism: Rattus norvegicus

- [the compound co-treated with alpha-Tocopherol] inhibits the reaction [sodium arsenite results in increased DNA catabolic process, endonucleolytic], in Lymphocytes (PMID 37704839)
- [the compound co-treated with alpha-Tocopherol co-treated with Acetylcysteine] results in decreased dopaminergic neuron differentiation, in PC12 Cells (PMID 25891525)
- the compound results in decreased dopaminergic neuron differentiation, in PC12 Cells (PMID 25891525)
- [the compound co-treated with alpha-Tocopherol] inhibits the reaction [sodium arsenite affects erythrocyte homeostasis], in Blood (PMID 37704839)
- the compound inhibits the reaction [Potassium Dichromate results in decreased estrogen secretion], in Plasma (PMID 23470461)
- the compound inhibits the reaction [Sodium Benzoate affects exploration behavior] (PMID 35187746)
- [Dexamethasone co-treated with the compound co-treated with Indomethacin] results in increased fat cell differentiation, in Molar, Dental Pulp, Stem Cells, Cells, Cultured, Adipocytes (PMID 28758259)
- the compound inhibits the reaction [[Dibutyl Phthalate affects mitotic cell cycle process] which results in increased G2/M transition of mitotic cell cycle], in Kidney, Fibroblasts, Cell Line, Transformed (PMID 28415704)
- the compound inhibits the reaction [Cadmium Chloride results in increased glucose-6-phosphatase activity], in Blood, Serum (PMID 38284084)
- the compound inhibits the reaction [Food Additives results in increased glucose-6-phosphatase activity], in Liver (PMID 16758767)
- the compound inhibits the reaction [Food Additives results in increased glucose-6-phosphatase activity], in Kidney (PMID 16758767)
- the compound inhibits the reaction [Cadmium Chloride results in decreased glucose-6-phosphate dehydrogenase activity], in Blood, Serum (PMID 38284084)
- the compound inhibits the reaction [Cadmium Chloride affects glucose homeostasis], in Blood, Serum (PMID 38284084)
- [the compound co-treated with beta Carotene co-treated with alpha-Tocopherol co-treated with Sodium Selenite co-treated with Galactosamine] results in increased glutathione biosynthetic process, in Brain (PMID 31022331)
- the compound inhibits the reaction [7-ketocholesterol results in decreased glutathione biosynthetic process], in PC12 Cells (PMID 25845326)
- the compound inhibits the reaction [Chloroquine results in decreased glutathione biosynthetic process], in Hepatocytes (PMID 17265541)
- the compound inhibits the reaction [Cyclosporine results in decreased glutathione biosynthetic process], in Kidney (PMID 19391111)
- the compound inhibits the reaction [Food Additives results in decreased glutathione biosynthetic process], in Liver (PMID 16758767)
- the compound inhibits the reaction [Food Additives results in decreased glutathione biosynthetic process], in Kidney (PMID 16758767)
- the compound inhibits the reaction [Food Additives results in decreased glutathione biosynthetic process], in Brain (PMID 16758767)
- the compound inhibits the reaction [Sodium Fluoride results in decreased glutathione biosynthetic process], in Brain (PMID 22870923)
- the compound inhibits the reaction [tetrabromobisphenol A results in decreased glutathione biosynthetic process], in Cerebellum, Neurons, Cells, Cultured (PMID 27718046)
- the compound results in increased glutathione biosynthetic process, in Kidney, Epithelial Cells, Cell Line (PMID 30266311)
- [Vitamin E co-treated with the compound co-treated with Quercetin] inhibits the reaction [Cadmium Chloride results in decreased glutathione biosynthetic process], in Kidney (PMID 21284339)
- the compound inhibits the reaction [Arsenic results in decreased glutathione derivative biosynthetic process], in Mitochondria, Liver (PMID 24295472)
- [the compound co-treated with Sesame Oil] inhibits the reaction [[abamectin affects glutathione metabolic process] which results in decreased abundance of Glutathione], in Liver (PMID 31739238)
- [the compound co-treated with Sesame Oil] inhibits the reaction [[abamectin affects glutathione metabolic process] which results in decreased abundance of Glutathione], in Brain (PMID 31739238)
- the compound inhibits the reaction [[abamectin affects glutathione metabolic process] which results in decreased abundance of Glutathione], in Liver (PMID 31739238)
- the compound inhibits the reaction [[abamectin affects glutathione metabolic process] which results in decreased abundance of Glutathione], in Brain (PMID 31739238)
- the compound inhibits the reaction [Arsenic affects glutathione metabolic process], in Mitochondria, Liver (PMID 24295472)
- the compound inhibits the reaction [[Arsenic affects glutathione metabolic process] which results in decreased abundance of Glutathione], in Mitochondria, Liver (PMID 24295472)
- the compound inhibits the reaction [Fructose results in increased glutathione metabolic process], in Jejunum (PMID 31005848)
- the compound inhibits the reaction [[Fructose results in increased glutathione metabolic process] which results in increased abundance of Glutathione Disulfide], in Jejunum (PMID 31005848)
- the compound inhibits the reaction [[[lead acetate results in increased abundance of Lead] which affects glutathione metabolic process] which results in decreased abundance of Glutathione], in Cerebellum, Synaptosomes (PMID 32407874)
- the compound inhibits the reaction [sodium arsenite affects glutathione metabolic process], in Heart (PMID 23194016)
- the compound inhibits the reaction [[Sodium Benzoate affects glutathione metabolic process] which results in decreased abundance of Glutathione], in Corpus Striatum (PMID 35187746)
- the compound inhibits the reaction [[Sodium Benzoate affects glutathione metabolic process] which results in decreased abundance of Glutathione], in Hippocampus (PMID 35187746)
- the compound inhibits the reaction [[Sodium Benzoate affects glutathione metabolic process] which results in decreased abundance of Glutathione], in Frontal Lobe (PMID 35187746)
- the compound inhibits the reaction [[Sodium Benzoate affects glutathione metabolic process] which results in decreased abundance of Glutathione], in Cerebellum (PMID 35187746)
- [the compound co-treated with beta Carotene co-treated with alpha-Tocopherol co-treated with Sodium Selenite] inhibits the reaction [Galactosamine results in increased glutathione peroxidase activity], in Brain (PMID 31022331)
- the compound inhibits the reaction [Cadmium Chloride results in decreased glutathione peroxidase activity], in Liver (PMID 38284084)
- the compound inhibits the reaction [Cyclosporine results in decreased glutathione peroxidase activity], in Kidney (PMID 19391111)
- the compound inhibits the reaction [[lead acetate results in increased abundance of Lead] which results in decreased glutathione peroxidase activity], in Cerebellum, Synaptosomes (PMID 32407874)
- the compound inhibits the reaction [Potassium Dichromate affects glutathione peroxidase activity], in Plasma (PMID 23470461)
- the compound inhibits the reaction [Potassium Dichromate affects glutathione peroxidase activity], in Ovary (PMID 23470461)
- the compound inhibits the reaction [Potassium Dichromate results in decreased glutathione peroxidase activity], in Granulosa Cells, Cells, Cultured (PMID 23470461)
- the compound inhibits the reaction [Potassium Dichromate results in decreased glutathione peroxidase activity], in Theca Cells, Cells, Cultured (PMID 23470461)
- the compound inhibits the reaction [Potassium Dichromate results in decreased glutathione peroxidase activity], in Granulosa Cells, Cell Line, Transformed (PMID 23470461)
- the compound inhibits the reaction [Food Additives results in increased glutathione transferase activity], in Brain (PMID 16758767)
- the compound inhibits the reaction [Food Additives results in increased glutathione transferase activity], in Liver (PMID 16758767)
- the compound inhibits the reaction [Food Additives results in increased glutathione transferase activity], in Kidney (PMID 16758767)
- the compound inhibits the reaction [Potassium Dichromate results in decreased glutathione transferase activity], in Granulosa Cells, Cells, Cultured (PMID 23470461)
- the compound inhibits the reaction [Potassium Dichromate results in decreased glutathione transferase activity], in Theca Cells, Cells, Cultured (PMID 23470461)
- the compound inhibits the reaction [Potassium Dichromate results in decreased glutathione transferase activity], in Granulosa Cells, Cell Line, Transformed (PMID 23470461)
- the compound inhibits the reaction [Sodium Benzoate affects grooming behavior] (PMID 35187746)
- [the compound co-treated with alpha-Tocopherol] inhibits the reaction [sodium arsenite affects hemoglobin metabolic process], in Blood (PMID 37704839)
- the compound inhibits the reaction [Cadmium Chloride results in increased hexokinase activity], in Blood, Serum (PMID 38284084)
- the compound inhibits the reaction [Potassium Dichromate results in increased hydrogen peroxide biosynthetic process], in Plasma (PMID 23470461)
- the compound inhibits the reaction [Potassium Dichromate results in increased hydrogen peroxide biosynthetic process], in Ovary (PMID 23470461)
- the compound inhibits the reaction [Potassium Dichromate results in increased hydrogen peroxide biosynthetic process], in Granulosa Cells, Cells, Cultured (PMID 23470461)
- the compound inhibits the reaction [Potassium Dichromate results in increased hydrogen peroxide biosynthetic process], in Granulosa Cells, Cell Line, Transformed (PMID 23470461)
- the compound inhibits the reaction [Potassium Dichromate results in increased hydrogen peroxide biosynthetic process], in Theca Cells, Cells, Cultured (PMID 23470461)
- the compound inhibits the reaction [lead acetate results in increased inflammatory response], in Kidney (PMID 22728154)
- the compound inhibits the reaction [Arsenic results in decreased isocitrate metabolic process], in Mitochondria, Liver (PMID 24295472)
- the compound inhibits the reaction [bornyl caffeate results in increased JUN kinase activity], in PC12 Cells (PMID 24907532)
- [the compound co-treated with beta Carotene co-treated with alpha-Tocopherol co-treated with Sodium Selenite] inhibits the reaction [Galactosamine results in increased lactate dehydrogenase activity], in Brain (PMID 31022331)
- the compound inhibits the reaction [barium chloride results in increased lactate dehydrogenase activity], in Heart (PMID 27941167)
- [[Sodium Selenite results in increased abundance of Selenium] which co-treated with the compound] inhibits the reaction [barium chloride results in increased lactate dehydrogenase activity], in Heart (PMID 27941167)
- [the compound co-treated with Sesame Oil] inhibits the reaction [abamectin results in increased L-alanine:2-oxoglutarate aminotransferase activity], in Serum (PMID 31739238)
- the compound inhibits the reaction [abamectin results in increased L-alanine:2-oxoglutarate aminotransferase activity], in Serum (PMID 31739238)
- the compound inhibits the reaction [Cyclosporine results in decreased L-ascorbic acid biosynthetic process], in Kidney (PMID 19391111)
- the compound inhibits the reaction [Potassium Dichromate results in decreased L-ascorbic acid biosynthetic process], in Plasma (PMID 23470461)
- the compound inhibits the reaction [Potassium Dichromate results in decreased L-ascorbic acid biosynthetic process], in Ovary (PMID 23470461)
- the compound inhibits the reaction [Potassium Dichromate results in decreased L-ascorbic acid biosynthetic process], in Granulosa Cells, Cells, Cultured (PMID 23470461)
- the compound inhibits the reaction [Potassium Dichromate results in decreased L-ascorbic acid biosynthetic process], in Theca Cells, Cells, Cultured (PMID 23470461)
- the compound inhibits the reaction [Potassium Dichromate results in decreased L-ascorbic acid biosynthetic process], in Granulosa Cells, Cell Line, Transformed (PMID 23470461)
- [Vitamin E co-treated with the compound co-treated with Quercetin] inhibits the reaction [Cadmium Chloride results in decreased L-ascorbic acid biosynthetic process], in Kidney (PMID 21284339)
- [2,3,3',4,4',5-hexachlorobiphenyl affects L-ascorbic acid metabolic process] which results in increased abundance of the compound, in Urine (PMID 34560258)
- 2-hydroxy-4-methoxy benzoic acid inhibits the reaction [[Streptozocin affects L-ascorbic acid metabolic process] which results in decreased abundance of the compound], in Plasma (PMID 23716880)
- [9,10-Dimethyl-1,2-benzanthracene affects L-ascorbic acid metabolic process] which results in decreased abundance of the compound, in Plasma (PMID 31476248, 33759307)
- [9,10-Dimethyl-1,2-benzanthracene affects L-ascorbic acid metabolic process] which results in decreased abundance of the compound, in Mammary Glands, Animal (PMID 31476248, 33759307)
- [9,10-Dimethyl-1,2-benzanthracene affects L-ascorbic acid metabolic process] which results in decreased abundance of the compound, in Serum (PMID 33063951)
- [Aflatoxin B1 affects L-ascorbic acid metabolic process] which results in decreased abundance of the compound, in Liver (PMID 34506763)
- [alpha-Tocopherol affects L-ascorbic acid metabolic process] which results in decreased abundance of the compound, in Serum (PMID 20100038)
- alpha-Tocopherol inhibits the reaction [[[ferrocene results in increased abundance of Iron] which affects L-ascorbic acid metabolic process] which results in decreased abundance of the compound], in Serum (PMID 20100038)
- [Arsenic affects L-ascorbic acid metabolic process] which results in decreased abundance of the compound, in Liver (PMID 25062976)
- asiatic acid inhibits the reaction [[Streptozocin affects L-ascorbic acid metabolic process] which results in decreased abundance of the compound], in Plasma (PMID 26286522)
- betulin inhibits the reaction [[9,10-Dimethyl-1,2-benzanthracene affects L-ascorbic acid metabolic process] which results in decreased abundance of the compound], in Plasma (PMID 33759307)
- betulin inhibits the reaction [[9,10-Dimethyl-1,2-benzanthracene affects L-ascorbic acid metabolic process] which results in decreased abundance of the compound], in Mammary Glands, Animal (PMID 33759307)
- bisabolol inhibits the reaction [[Isoproterenol results in increased L-ascorbic acid metabolic process] which results in decreased abundance of the compound], in Plasma (PMID 30088836)
- bisabolol inhibits the reaction [[Isoproterenol results in increased L-ascorbic acid metabolic process] which results in decreased abundance of the compound], in Heart (PMID 30088836)
- [[Cadmium Chloride results in increased abundance of Cadmium] which affects L-ascorbic acid metabolic process] which results in decreased abundance of the compound, in Plasma (PMID 26089033)
- [[Cadmium Chloride results in increased abundance of Cadmium] which affects L-ascorbic acid metabolic process] which results in decreased abundance of the compound, in Erythrocytes, Membranes (PMID 26089033)
- caryophyllene inhibits the reaction [[Aflatoxin B1 affects L-ascorbic acid metabolic process] which results in decreased abundance of the compound], in Liver (PMID 34506763)
- caryophyllene inhibits the reaction [[Isoproterenol affects L-ascorbic acid metabolic process] which results in decreased abundance of the compound], in Plasma (PMID 34816538)
- [Cisplatin affects L-ascorbic acid metabolic process] which results in decreased abundance of the compound, in Corpus Striatum (PMID 26120027)
- citral inhibits the reaction [[Diethylnitrosamine affects L-ascorbic acid metabolic process] which results in decreased abundance of the compound], in Plasma (PMID 32302048)
- [Clay affects L-ascorbic acid metabolic process] which results in increased abundance of the compound, in Liver (PMID 34517062)
- [[Clofibrate co-treated with Sodium Fluoride] affects L-ascorbic acid metabolic process] which results in increased abundance of the compound, in Brain (PMID 31710167)
- [cobaltous chloride affects L-ascorbic acid metabolic process] which results in decreased abundance of the compound, in Cerebrum (PMID 23857379)
- [cobaltous chloride affects L-ascorbic acid metabolic process] which results in decreased abundance of the compound, in Cerebellum (PMID 23857379)
- [colistinmethanesulfonic acid affects L-ascorbic acid metabolic process] which results in decreased abundance of the compound, in Kidney (PMID 35189178)
- [colistinmethanesulfonic acid affects L-ascorbic acid metabolic process] which results in decreased abundance of the compound, in Liver (PMID 35189178)
- corilagin inhibits the reaction [[Methylnitronitrosoguanidine results in increased L-ascorbic acid metabolic process] which results in decreased abundance of the compound], in Stomach (PMID 35103375)
- corilagin inhibits the reaction [[Methylnitronitrosoguanidine results in increased L-ascorbic acid metabolic process] which results in decreased abundance of the compound], in Liver (PMID 35103375)
- diallyl trisulfide inhibits the reaction [[Arsenic affects L-ascorbic acid metabolic process] which results in decreased abundance of the compound], in Liver (PMID 25062976)
- [Diethylnitrosamine affects L-ascorbic acid metabolic process] which results in decreased abundance of the compound, in Plasma (PMID 32302048)
- epigallocatechin gallate inhibits the reaction [[Ethanol affects L-ascorbic acid metabolic process] which results in decreased abundance of the compound], in Liver (PMID 20020850)
- epigallocatechin gallate inhibits the reaction [[Ethanol affects L-ascorbic acid metabolic process] which results in decreased abundance of the compound], in Plasma (PMID 20020850)
- [ershiwuwei shanhu affects L-ascorbic acid metabolic process] which results in decreased abundance of the compound, in Liver (PMID 34517062)
- [Ethanol affects L-ascorbic acid metabolic process] which results in decreased abundance of the compound, in Liver (PMID 20020850)
- [Ethanol affects L-ascorbic acid metabolic process] which results in decreased abundance of the compound, in Plasma (PMID 20020850)
- [[ferrocene results in increased abundance of Iron] which affects L-ascorbic acid metabolic process] which results in decreased abundance of the compound, in Serum (PMID 20100038)
- ferulic acid inhibits the reaction [[[sodium arsenite results in increased abundance of Arsenic] which affects L-ascorbic acid metabolic process] which results in decreased abundance of the compound], in Heart (PMID 31584213)
- [Finasteride affects L-ascorbic acid metabolic process] which results in decreased abundance of the compound, in Testis (PMID 33003968)
- [Fructose affects L-ascorbic acid metabolic process] which results in decreased abundance of the compound, in Liver (PMID 22627169)
- Glyburide inhibits the reaction [[Streptozocin affects L-ascorbic acid metabolic process] which results in decreased abundance of the compound], in Plasma (PMID 23716880, 26286522, 33724628)
- Grape Seed Proanthocyanidins inhibits the reaction [[[Cadmium Chloride results in increased abundance of Cadmium] which affects L-ascorbic acid metabolic process] which results in decreased abundance of the compound], in Plasma (PMID 26089033)
- Grape Seed Proanthocyanidins inhibits the reaction [[[Cadmium Chloride results in increased abundance of Cadmium] which affects L-ascorbic acid metabolic process] which results in decreased abundance of the compound], in Erythrocytes, Membranes (PMID 26089033)
- [Hesperidin affects L-ascorbic acid metabolic process] which results in decreased abundance of the compound, in Testis (PMID 33003968)
- Hesperidin inhibits the reaction [[Finasteride affects L-ascorbic acid metabolic process] which results in decreased abundance of the compound], in Testis (PMID 33003968)
- [Indomethacin affects L-ascorbic acid metabolic process] which results in decreased abundance of the compound, in Liver (PMID 36868495)
- [Isoproterenol affects L-ascorbic acid metabolic process] which results in decreased abundance of the compound, in Plasma (PMID 34816538)
- [Isoproterenol results in increased L-ascorbic acid metabolic process] which results in decreased abundance of the compound, in Plasma (PMID 30088836)
- [Isoproterenol results in increased L-ascorbic acid metabolic process] which results in decreased abundance of the compound, in Heart (PMID 30088836)
- Metformin inhibits the reaction [[Fructose affects L-ascorbic acid metabolic process] which results in decreased abundance of the compound], in Liver (PMID 22627169)
- [Methylnitronitrosoguanidine results in increased L-ascorbic acid metabolic process] which results in decreased abundance of the compound, in Stomach (PMID 35103375)
- [Methylnitronitrosoguanidine results in increased L-ascorbic acid metabolic process] which results in decreased abundance of the compound, in Liver (PMID 35103375)
- naringin inhibits the reaction [[Cisplatin affects L-ascorbic acid metabolic process] which results in decreased abundance of the compound], in Corpus Striatum (PMID 26120027)
- piperlongumine inhibits the reaction [[Streptozocin affects L-ascorbic acid metabolic process] which results in decreased abundance of the compound], in Plasma (PMID 33724628)
- protocatechuic acid methyl ester inhibits the reaction [[Sodium Fluoride results in increased L-ascorbic acid metabolic process] which results in decreased abundance of the compound], in Lung (PMID 29758312)
- Resveratrol inhibits the reaction [[Fructose affects L-ascorbic acid metabolic process] which results in decreased abundance of the compound], in Liver (PMID 22627169)
- [[sodium arsenite results in increased abundance of Arsenic] which affects L-ascorbic acid metabolic process] which results in decreased abundance of the compound, in Heart (PMID 31584213)
- [Sodium Fluoride results in increased L-ascorbic acid metabolic process] which results in decreased abundance of the compound, in Lung (PMID 29758312)
- [Streptozocin affects L-ascorbic acid metabolic process] which results in decreased abundance of the compound, in Plasma (PMID 23716880, 26286522, 33724628)
- [Thiophanate affects L-ascorbic acid metabolic process] which results in decreased abundance of the compound (PMID 28364781)
- Vitamin K inhibits the reaction [[9,10-Dimethyl-1,2-benzanthracene affects L-ascorbic acid metabolic process] which results in decreased abundance of the compound], in Serum (PMID 33063951)
- zingerone inhibits the reaction [[9,10-Dimethyl-1,2-benzanthracene affects L-ascorbic acid metabolic process] which results in decreased abundance of the compound], in Plasma (PMID 31476248)
- zingerone inhibits the reaction [[9,10-Dimethyl-1,2-benzanthracene affects L-ascorbic acid metabolic process] which results in decreased abundance of the compound], in Mammary Glands, Animal (PMID 31476248)
- [the compound co-treated with Sesame Oil] inhibits the reaction [abamectin results in increased L-aspartate:2-oxoglutarate aminotransferase activity], in Serum (PMID 31739238)
- the compound inhibits the reaction [abamectin results in increased L-aspartate:2-oxoglutarate aminotransferase activity], in Serum (PMID 31739238)
- the compound inhibits the reaction [Cyclosporine results in increased L-aspartate:2-oxoglutarate aminotransferase activity], in Serum (PMID 19391111)
- the compound inhibits the reaction [Food Additives results in increased L-aspartate:2-oxoglutarate aminotransferase activity], in Serum (PMID 16758767)
- [the compound co-treated with alpha-Tocopherol] inhibits the reaction [sodium arsenite affects leukocyte homeostasis], in Blood (PMID 37704839)
- [the compound co-treated with alpha-Tocopherol] inhibits the reaction [sodium arsenite results in increased leukocyte proliferation], in Spleen, Leukocytes (PMID 37704839)
- [ammonium ferrous sulfate co-treated with the compound] affects lipid catabolic process, in Liver, Mitochondria (PMID 24026541)
- [[ammonium ferrous sulfate co-treated with the compound] affects lipid catabolic process] which results in increased abundance of Thiobarbituric Acid Reactive Substances, in Liver, Mitochondria (PMID 24026541)
- [ammonium ferrous sulfate co-treated with the compound] results in increased lipid catabolic process, in Liver (PMID 28709945)
- [the compound co-treated with Sesame Oil] inhibits the reaction [[abamectin affects lipid catabolic process] which results in increased abundance of Malondialdehyde], in Liver (PMID 31739238)
- [the compound co-treated with Sesame Oil] inhibits the reaction [[abamectin affects lipid catabolic process] which results in increased abundance of Malondialdehyde], in Brain (PMID 31739238)
- the compound inhibits the reaction [[abamectin affects lipid catabolic process] which results in increased abundance of Malondialdehyde], in Liver (PMID 31739238)
- the compound inhibits the reaction [[abamectin affects lipid catabolic process] which results in increased abundance of Malondialdehyde], in Brain (PMID 31739238)
- the compound inhibits the reaction [Carbon Tetrachloride results in increased lipid catabolic process], in Liver (PMID 30676168)
- the compound inhibits the reaction [Carbon Tetrachloride results in increased lipid catabolic process], in Kidney (PMID 30676168)
- the compound inhibits the reaction [Chloroquine results in increased lipid catabolic process], in Hepatocytes (PMID 17265541)
- the compound inhibits the reaction [Cyclosporine results in increased lipid catabolic process], in Kidney (PMID 19391111)
- the compound inhibits the reaction [[Ethylene Chlorohydrin results in increased lipid catabolic process] which results in increased abundance of Malondialdehyde], in Cerebral Cortex, Astrocytes, Cells, Cultured (PMID 31585129)
- the compound inhibits the reaction [Food Additives results in increased lipid catabolic process], in Liver (PMID 16758767)
- the compound inhibits the reaction [Food Additives results in increased lipid catabolic process], in Brain (PMID 16758767)
- the compound inhibits the reaction [Food Additives results in increased lipid catabolic process], in Kidney (PMID 16758767)
- the compound inhibits the reaction [[[lead acetate results in increased abundance of Lead] which affects lipid catabolic process] which results in increased abundance of Thiobarbituric Acid Reactive Substances], in Cerebellum, Synaptosomes (PMID 32407874)
- the compound inhibits the reaction [lead acetate results in increased lipid catabolic process], in Kidney (PMID 22728154)
- the compound inhibits the reaction [lead acetate results in increased lipid catabolic process], in Kidney Cortex, Mesangial Cells, Cells, Cultured (PMID 22728154)
- the compound inhibits the reaction [Potassium Dichromate results in increased lipid catabolic process], in Plasma (PMID 23470461)
- the compound inhibits the reaction [Potassium Dichromate results in increased lipid catabolic process], in Ovary (PMID 23470461)
- the compound inhibits the reaction [Potassium Dichromate results in increased lipid catabolic process], in Granulosa Cells, Cells, Cultured (PMID 23470461)

Compound: Ascorbic Acid (MeSH D001205)
